ACBD3: pathway-derived functional interactions
Reactome functional interaction network. Organism: Homo sapiens.

ACBD3 is functionally linked, without direction, to [same complex, shared input] GOLGB1.